Organism: Arabidopsis thaliana
EC: 1.1.1.95

## Reactions catalysed
3-Phosphoglyceric acid + NAD => Hydrogen Ion + NADH + Phosphohydroxypyruvic acid

## Function
Involved in the plastidial phosphorylated pathway of serine biosynthesis (PPSB).

Enzyme or complex: D-3-phosphoglycerate dehydrogenase 2, chloroplastic (PGDH2, UniProt O04130)